Overview of nanoparticle effects
Homo sapiens pathway, WikiPathways WP3287
Classified as: nanomaterial response pathway

This pathway is giving a summary of currently known nanoparticle effects on cells and organisms. Although there is currently no nanoparticle-specific effect known, there is a cascade of effects triggered if cells or organisms are exposed to nanoparticles: The most abundantly observed event is oxidative stress which causes DNA damage, protein and lipid oxidation, and cell death. The mere overload of nanoparticles in the vesicular system leads to cytoskeleton and cell adhesion problems and interfere with the cell's autophagic system. Some specific nanoparticles are reported to interfere with the cell membrane, others stimulate the blood coagulation system. The release of metal ions from specific nanoparticles challenges the metal disposal system of the cell.

How the pathway is wired:
- Nanoparticle -- (ferritin, Metallothionein)
- Nanoparticle binds Acute lung effects: hypercoagulation, hypofibrinolysis, etc.
- Nanoparticle binds [Oxidative stress]
- Nanoparticle binds [Prostaglandin pathway]
- Nanoparticle binds [Cell adhesion]
- Nanoparticle binds [Cytoskeleton]
- Nanoparticle binds [Blood coagulation]
- [Oxidative stress] binds DNA damage
- [Oxidative stress] binds Mitochondrial potential
- [Oxidative stress] binds C-reactive protein (CRP)
- [Oxidative stress] binds Cell death
- DNA damage leads to [DNA damage response]
- DNA damage binds Genotoxicity / Cancer
- DNA damage binds [Apoptosis]
- Mitochondrial potential binds [Apoptosis]
- C-reactive protein (CRP) binds Coronary heart disease, plaques, DIC
- Cell death binds [Inflammation]
- Cell death binds [Autophagic cell death]
- Cell death binds [Necroptosis]
- Cell death binds [Necrosis]
- Cell death binds [Apoptosis]
- [Inflammation] -- (COX2 (PTGS2), Prostaglandin, COX1 (PTGS1), NF-kB (NFRKB), Bax, IL-6 (IL6), Il-8 (CXCL8), Bcl-2 (BCL2), TNF)
- [Inflammation] -- [TNF-a Signaling]
- [Inflammation] binds Coronary heart disease, plaques, DIC
- [Prostaglandin pathway] -- Prostaglandin
- [Prostaglandin pathway] binds [Inflammation]
- [Prostaglandin pathway] binds [Immune system up or down regulation]
- Prostaglandin -- COX1 (PTGS1)
- Prostaglandin -- COX2 (PTGS2)
- [Immune system up or down regulation] -- [TNF-a Signaling]
- [Cell adhesion] binds [Cytoskeleton]
- [Cytoskeleton] -- Endocytosis Exocytosis Phagocytosis
- [Blood coagulation] binds Coronary heart disease, plaques, DIC
- [Il-6 signaling] -- IL-6 (IL6)
- IL-6 (IL6) -- C-reactive protein (CRP)
- Glutathione -- [Oxidative stress]
- TNF -- [TNF-a Signaling]
- Integrin (ITGAD) leads to PI3K (PIK3CD)
- Integrin (ITGAD) -- [Cell adhesion]
- Integrin (ITGAD) -- [Cytoskeleton]
- PI3K (PIK3CD) leads to AKT (AKT3)
- AKT (AKT3) -- Cell migration ([Angiogenesis], [Differentiation])
- cyclin D3 (CCND3) -- [Cell cycle]
- [Cell cycle] -- Cell migration ([Angiogenesis], [Differentiation])
- (FAK (PTK2), P-cadherin (CDH3), fibronectin (FN1), collagen IV (COL4A1), cyclin D3 (CCND3), laminin (LAMA3)) -- [Cell adhesion]
- HMOX1 -- [Blood coagulation]
- Actin -- [Cytoskeleton]

Members (19): AKT3, CRP, PTGS2, PIK3CD, ITGAD, HMOX1, PTK2, PTGS1, CDH3, FN1, COL4A1, NFRKB, BAX, IL6, CXCL8, BCL2, TNF, CCND3, LAMA3

Compounds: Glutathione (CHEBI:16856), Nanoparticle (ChEBI 50803), Prostaglandin (CHEBI:26333)

Linked pathways: Oxidative stress; Prostaglandin pathway; Angiogenesis; DNA damage response; TNF-a Signaling; Cytoskeleton; Il-6 signaling; Autophagic cell death; Cell cycle; Immune system up or down regulation; Necrosis; Cell adhesion; Blood coagulation; Inflammation; Necroptosis; Differentiation; Apoptosis
Diagram labels: Astrocytes; depletion in hepatocytes
Literature for components:
- [Oxidative stress]: PMID 16456071
- C-reactive protein (CRP): PMID 23858833, 23322373
- Glutathione: PMID 25739888
- [Cytoskeleton]: PMID 16697548, 20713077
- Integrin (ITGAD): PMID 23428231
- HMOX1: PMID 17607736
- [Autophagic cell death]: PMID 22720979
- [Immune system up or down regulation]: PMID 20016026, 24724793
- [Necrosis]: PMID 22720979
- [Cell adhesion]: PMID 16697548
- [Inflammation]: PMID 23865044, 20628458
- [Necroptosis]: PMID 22720979
- [Apoptosis]: PMID 22720979
- cyclin D3 (CCND3): PMID 23428231
References:
- Azim SA et al. (2015) Amelioration of titanium dioxide nanoparticles-induced liver injury in mice: possible role of some antioxidants. Exp Toxicol Pathol. PMID 25739888
- Ma L et al. (2009) The Acute Liver Injury in Mice Caused by Nano-Anatase TiO2. Nanoscale Res Lett. PMID 20628458
- Triboulet S et al. (2013) Molecular responses of mouse macrophages to copper and copper oxide nanoparticles inferred from proteomic analyses. Mol Cell Proteomics. PMID 23882024
- Johnson-Lyles DN et al. (2010) Fullerenol cytotoxicity in kidney cells is associated with cytoskeleton disruption, autophagic vacuole accumulation, and mitochondrial dysfunction. Toxicol Appl Pharmacol. PMID 20713077
- Ma YH et al. (2011) Water-soluble germanium nanoparticles cause necrotic cell death and the damage can be attenuated by blocking the transduction of necrotic signaling pathway. Toxicol Lett. PMID 21979174
- Hohnholt MC et al. (2013) Handling of iron oxide and silver nanoparticles by astrocytes. Neurochem Res. PMID 23224777
- Greish K et al. (2012) Size and surface charge significantly influence the toxicity of silica and dendritic nanoparticles. Nanotoxicology. PMID 21793770
- Nawrot TS et al. (2011) Public health importance of triggers of myocardial infarction: a comparative risk assessment. Lancet. PMID 21353301
- Nel A et al. (2006) Toxic potential of materials at the nanolevel. Science. PMID 16456071
- Chen T et al. (2013) Cardiovascular effects of pulmonary exposure to titanium dioxide nanoparticles in ApoE knockout mice. J Nanosci Nanotechnol. PMID 23858833
- Du Z et al. (2013) Cardiovascular toxicity of different sizes amorphous silica nanoparticles in rats after intratracheal instillation. Cardiovasc Toxicol. PMID 23322373
- Tian F et al. (2006) Cytotoxicity of single-wall carbon nanotubes on human fibroblasts. Toxicol In Vitro. PMID 16697548
- Rauch J et al. (2013) Big signals from small particles: regulation of cell signaling pathways by nanoparticles. Chem Rev. PMID 23428231
- Li JG et al. (2007) Comparative study of pathological lesions induced by multiwalled carbon nanotubes in lungs of mice by intratracheal instillation and inhalation. Environ Toxicol. PMID 17607736
- Andon FT et al. (2013) Programmed cell death: molecular mechanisms and implications for safety assessment of nanomaterials. Acc Chem Res. PMID 22720979
- Zolnik BS et al. (2010) Nanoparticles and the immune system. Endocrinology. PMID 20016026
- Ilinskaya AN et al. (2014) Immunosuppressive and anti-inflammatory properties of engineered nanomaterials. Br J Pharmacol. PMID 24724793
- Nemmar A et al. (2013) Recent advances in particulate matter and nanoparticle toxicology: a review of the in vivo and in vitro studies. Biomed Res Int. PMID 23865044